triphenylphosphinesilver
Bos taurus, Comparative Toxicogenomics Database, MeSH C518139

Effects on cell and tissue processes:
- [[triphenylphosphinesilver binds to 4-hydroxybenzoic acid] which binds to Nucleic Acids, Nucleotides, and Nucleosides] which results in increased DNA modification, in Thymus Gland (PMID 22552402)
- [[triphenylphosphinesilver binds to Aspirin] which binds to Nucleic Acids, Nucleotides, and Nucleosides] which results in increased DNA modification, in Thymus Gland (PMID 22552402)
- [[triphenylphosphinesilver binds to Salicylic Acid] which binds to Nucleic Acids, Nucleotides, and Nucleosides] which results in increased DNA modification, in Thymus Gland (PMID 22552402)
